QTRT2 (Homo sapiens): relations recorded in HumanCyc
The pairs below are inferred automatically from reactions and complexes. Any citations are for those, not for the pair itself.

QTRT2 catalyses a step that precedes the step catalysed by GDA [PMID 2372926, 3966794, 10075721, 11255023, 19414587, 19470646 and 2 more]; HPRT1 [PMID 9132023, 11255023, 20354154].